Left side:
- anisole: CHEBI:16579; formula C7H8O, charge 0; SMILES COc1ccccc1
- reduced [NADH--hemoprotein reductase]: GENERIC:14893; reactive part FADH2 (CHEBI:58307)
- O2 [dioxygen]: CHEBI:15379; formula O2, charge 0; SMILES O=O
Right side:
- oxidized [NADH--hemoprotein reductase]: GENERIC:14894; reactive part FAD (CHEBI:57692)
- phenol: CHEBI:15882; formula C6H6O, charge 0; SMILES Oc1ccccc1
- formaldehyde: CHEBI:16842; formula CH2O, charge 0; SMILES C=O
- H2O [water]: CHEBI:15377; formula H2O, charge 0; SMILES O
- H(+) [hydron]: CHEBI:15378; formula H, charge 1; SMILES [H+]
Reaction SMILES (left to right): COC1=CC=CC=C1.CC1=CC2=C(C=C1C)N(C[C@H](O)[C@H](O)[C@H](O)COP(=O)([O-])OP(=O)([O-])OC[C@H]1O[C@@H](N3C=NC4=C3N=CN=C4N)[C@H](O)[C@@H]1O)C1=C(N2)C(=O)NC(=O)N1.O=O>>CC1=CC2=C(C=C1C)N(C[C@H](O)[C@H](O)[C@H](O)COP(=O)([O-])OP(=O)([O-])OC[C@H]1O[C@@H](N3C=NC4=C3N=CN=C4N)[C@H](O)[C@@H]1O)C1=NC(=O)[N-]C(=O)C1=N2.OC1=CC=CC=C1.[H]C([H])=O.[H]O[H].[H+]
Status: approved, chemically balanced.

Enzymes curated in Swiss-Prot (1 proteins, 1 organisms):
- Amycolatopsis sp. (strain ATCC 39116 / 75iv2): gcoA, Aromatic O-demethylase, cytochrome P450 subunit (P0DPQ7; experimental; PMID:29950589)

Literature: PMID:29950589

These participants make up RHEA:57428: anisole + reduced [NADH--hemoprotein reductase] + O2 = oxidized [NADH--hemoprotein reductase] + phenol + formaldehyde + H2O + H(+)
